MNXR202076: reaction in the MetaNetX namespace

Reaction: D-isoleucine (MNXM11281) [side 1] + D-serine (MNXM694) [side 2] = D-isoleucine (MNXM11281) [side 2] + D-serine (MNXM694) [side 1]
Mass and charge balanced. Transport between compartments.
Compounds:
- D-isoleucine (MNXM11281; chebi:193151), C6H13NO2, charge 0, SMILES CC[C@@H](C)[C@@H]([NH3+])C(=O)[O-]
- D-serine (MNXM694; chebi:35247), C3H7NO3, charge 0, SMILES [NH3+][C@H](CO)C(=O)[O-]

The same reaction in each source database:
- Rhea 74299: D-isoleucine(out) + D-serine(in) = D-isoleucine(in) + D-serine(out)
